Differential PKB signaling to S6K1 and 4E-BP1
Protein Kinase B Localization and Activation Differentially Affect S6 Kinase 1 Activity and Eukaryotic Translation Initiation Factor 4E-Binding Protein 1 Phosphorylation. Almut Dufner, et al. Mol Cell Biol. 1999 Jun;19(6):4525-4534. PMC104410, F8

Model for differential PKB signaling to S6K1 and 4E-BP1. PI3K signaling to S6K1 is PKB independent, whereas 4E-BP1 and GSK-3 phosphorylation are PKB dependent. However, when PKB is constitutively targeted to the membrane it artificially activates Xm, a potential mediator of the PI3K-dependent signaling pathway to S6K1. Asterisk indicates active PKB. m, membrane; c, cytoplasm.

Possible Homo sapiens genes, matched automatically to the figure's text: PIK3CB, PIK3CD, PIK3CA, PIK3R5, PI3, EIF4EBP1, AKT1, PIK3R4, GSK3A, GSK3B, PIK3R6, PIK3CG, RPS6KB1, PIK3R3
